Peptidoglycan biosynthesis in Staphylococcus aureus (strain USA300)

Class: Cell wall biogenesis

Member: D-alanine--D-alanine ligase, gene ddl (SAUSA300_2039), UniProt Q2FF43, EC 6.3.2.4
  2 D-alanine + ATP = D-alanyl-D-alanine + ADP + phosphate + H(+) [RHEA:11224]
  Cofactors: Mg(2+), Mn(2+)
  Location: Cytoplasm
  Evidence for the pathway: by sequence model
Member: Monofunctional glycosyltransferase, gene mgt (SAUSA300_1855), UniProt Q2FFM1, EC 2.4.99.28
  [GlcNAc-(1->4)-Mur2Ac(oyl-L-Ala-gamma-D-Glu-L-Lys-D-Ala-D-Ala)](n)-di-trans,octa-cis-undecaprenyl diphosphate + beta-D-GlcNAc-(1->4)-Mur2Ac(oyl-L-Ala-gamma-D-Glu-L-Lys-D-Ala-D-Ala)-di-trans,octa-cis-undecaprenyl diphosphate = [GlcNAc-(1->4)-Mur2Ac(oyl-L-Ala-gamma-D-Glu-L-Lys-D-Ala-D-Ala)](n+1)-di-trans,octa-cis-undecaprenyl diphosphate + di-trans,octa-cis-undecaprenyl diphosphate + H(+) [RHEA:23708]
  Location: Cell membrane; Single-pass membrane protein
  Function: Peptidoglycan polymerase that catalyzes glycan chain elongation using lipid-linked disaccharide-pentapeptide as the substrate.
  Evidence for the pathway: by sequence model
Member: Phospho-N-acetylmuramoyl-pentapeptide-transferase, gene mraY (SAUSA300_1076), UniProt Q2FHQ5, EC 2.7.8.13
  UDP-N-acetyl-alpha-D-muramoyl-L-alanyl-gamma-D-glutamyl-L-lysyl-D-alanyl-D-alanine + di-trans,octa-cis-undecaprenyl phosphate = Mur2Ac(oyl-L-Ala-gamma-D-Glu-L-Lys-D-Ala-D-Ala)-di-trans,octa-cis-undecaprenyl diphosphate + UMP [RHEA:21920]
  Cofactors: Mg(2+)
  Location: Cell membrane; Multi-pass membrane protein
  Function: Catalyzes the initial step of the lipid cycle reactions in the biosynthesis of the cell wall peptidoglycan: transfers peptidoglycan precursor phospho-MurNAc-pentapeptide from UDP-MurNAc-pentapeptide onto the lipid carrier undecaprenyl phosphate, yielding undecaprenyl-pyrophosphoryl-MurNAc-pentapeptide, known as lipid I.
  Evidence for the pathway: by sequence model
Member: UDP-N-acetylenolpyruvoylglucosamine reductase, gene murB (SAUSA300_0722), UniProt Q2FIQ3, EC 1.3.1.98
  UDP-N-acetyl-alpha-D-muramate + NADP(+) = UDP-N-acetyl-3-O-(1-carboxyvinyl)-alpha-D-glucosamine + NADPH + H(+) [RHEA:12248]
  Cofactors: FAD
  Location: Cytoplasm
  Evidence for the pathway: by sequence model
Member: UDP-N-acetylmuramate--L-alanine ligase, gene murC (SAUSA300_1686), UniProt Q2FFZ8, EC 6.3.2.8
  UDP-N-acetyl-alpha-D-muramate + L-alanine + ATP = UDP-N-acetyl-alpha-D-muramoyl-L-alanine + ADP + phosphate + H(+) [RHEA:23372]
  Location: Cytoplasm
  Function: Cell wall formation.
  Evidence for the pathway: by sequence model
Member: UDP-N-acetylmuramoylalanine--D-glutamate ligase, gene murD (SAUSA300_1077), UniProt Q2FHQ4, EC 6.3.2.9
  UDP-N-acetyl-alpha-D-muramoyl-L-alanine + D-glutamate + ATP = UDP-N-acetyl-alpha-D-muramoyl-L-alanyl-D-glutamate + ADP + phosphate + H(+) [RHEA:16429]
  Location: Cytoplasm
  Function: Cell wall formation. Catalyzes the addition of glutamate to the nucleotide precursor UDP-N-acetylmuramoyl-L-alanine (UMA).
  Evidence for the pathway: by sequence model
Member: UDP-N-acetylmuramoyl-L-alanyl-D-glutamate--L-lysine ligase, gene murE (SAUSA300_0919), UniProt Q2FI59, EC 6.3.2.7
  UDP-N-acetyl-alpha-D-muramoyl-L-alanyl-D-glutamate + L-lysine + ATP = UDP-N-acetyl-alpha-D-muramoyl-L-alanyl-gamma-D-glutamyl-L-lysine + ADP + phosphate + H(+) [RHEA:17969]
  Location: Cytoplasm
  Function: Catalyzes the addition of L-lysine to the nucleotide precursor UDP-N-acetylmuramoyl-L-alanyl-D-glutamate (UMAG) in the biosynthesis of bacterial cell-wall peptidoglycan.
  Evidence for the pathway: by sequence model
Member: UDP-N-acetylglucosamine--N-acetylmuramyl-(pentapeptide) pyrophosphoryl-undecaprenol N-acetylglucosamine transferase, gene murG (SAUSA300_1311), UniProt Q2FH20, EC 2.4.1.227
  Mur2Ac(oyl-L-Ala-gamma-D-Glu-L-Lys-D-Ala-D-Ala)-di-trans,octa-cis-undecaprenyl diphosphate + UDP-N-acetyl-alpha-D-glucosamine = beta-D-GlcNAc-(1->4)-Mur2Ac(oyl-L-Ala-gamma-D-Glu-L-Lys-D-Ala-D-Ala)-di-trans,octa-cis-undecaprenyl diphosphate + UDP + H(+) [RHEA:23192]
  Location: Cell membrane; Peripheral membrane protein; Cytoplasmic side
  Function: Cell wall formation. Catalyzes the transfer of a GlcNAc subunit on undecaprenyl-pyrophosphoryl-MurNAc-pentapeptide (lipid intermediate I) to form undecaprenyl-pyrophosphoryl-MurNAc-(pentapeptide)GlcNAc (lipid intermediate II).
  Evidence for the pathway: by sequence model
Member: Glutamate racemase, gene murI (SAUSA300_1049), UniProt Q2FHT1, EC 5.1.1.3
  L-glutamate = D-glutamate [RHEA:12813]
  Evidence for the pathway: by sequence model
